Apoptosis Induced by Piroxicam plus Cisplatin Combined Treatment Is Triggered by p21 in Mesothelioma
Apoptosis Induced by Piroxicam plus Cisplatin Combined Treatment Is Triggered by p21 in Mesothelioma. Alfonso Baldi, et al. PLoS One. 2011;6(8):e23569. PMC3157425, F4

p21 functional relationship with other differentially expressed genes involved in cell cycle progression detected in this work. A, Expression after 24 hours treatments with piroxicam. B, Expression after 24 hours treatments with piroxicam/cisplatin. For each gene the relationship and the expression (red up-regulated, green down-regulated) are shown. Arrows indicate the direction of the relationship.

Automatic matches of the figure's words to Homo sapiens gene names (unchecked): FOXM1, BUB1, RACGAP1, LGALS3BP, CDKN3
